Reaction: 3-oxo-(9Z,12Z)-hexadecadienoyl-CoA + CoA = (7Z,10Z)-tetradecadienoyl-CoA + acetyl-CoA
Not balanced or not checked.
Compounds:
- 3-oxo-(9Z,12Z)-hexadecadienoyl-CoA (MNXM1091886; biggM:3ohd912coa)
- CoA (MNXM727276; chebi:57287), C21H32N7O16P3S, charge -4, SMILES CC(C)(COP(=O)([O-])OP(=O)([O-])OC[C@H]1O[C@@H](N2C=NC3=C2N=CN=C3N)[C@H](O)[C@@H]1OP(=O)([O-])[O-])[C@@H](O)C(=O)NCCC(=O)NCCS
- (7Z,10Z)-tetradecadienoyl-CoA (MNXM1094264; biggM:td710coa)
- acetyl-CoA (MNXM1104266; chebi:57288), C23H34N7O17P3S, charge -4, SMILES CC(=O)SCCNC(=O)CCNC(=O)[C@H](O)C(C)(C)COP(=O)([O-])OP(=O)([O-])OC[C@H]1O[C@@H](N2C=NC3=C2N=CN=C3N)[C@H](O)[C@@H]1OP(=O)([O-])[O-]

The same reaction in each source database:
- BiGG: Acetyl-CoA + (7Z,10Z)-tetradecadienoyl-CoA = Coenzyme A + 3-oxo-(9Z,12Z)-hexadecadienoyl-CoA

Names: Beta-ketoacyl CoA thiolase (16:2 3-oxo-(9Z,12Z))

Source identifiers: BiGG KAT162_3OXO9Z12Z_m
MetaNetX MNXR159043
